cadmium sulfate
Mus musculus, Comparative Toxicogenomics Database, MeSH C037123

Cadmium sulfate results in decreased expression of mRNA:
- Ammecr1l, Ankrd40, Ankrd46, Azin1, Coq3, Ddx1, Eif2s3y, Eif4a2, Gjb2, Gkap1, Hus1, Ints8, Kpna1, Mllt3, Mrps2, Mt2, Ndufaf1, Nr2c1, Nucks1, Pfn2, Polr1h, Rasa1, Rbm25, Rpap3, Tbpl1, Ubqln1, Uqcrc2, Vcam1, Vps4a, Zdhhc6, Zfp101, Zfp105, Zfp871, Zscan12, Zscan26 (PMID 19274763)
- Col3a1, Pdgfc, Plpp3, Stc1 (PMID 39152192)
- G6pc1, Sntg2 (PMID 16221973)

Cadmium sulfate results in increased expression of mRNA:
- Abcc4, Aqp8, Bag3, Cbr3, Csrp1, Ddc, Ddit4l, Entpd5, Gclc, Gsr, Gstm4, Htatip2, Ikbkg, Kdelr2, Mocos, Ndrg1, Pgd, Pir, Ppfibp2, Rassf6, Serpina9, Srxn1, Txnrd1 (PMID 16221973)
- Acvr2b, Ccng1, Cdkn1a, Cirbp, Mcam, Pfkp, Phlda3, Prrg2, Selenbp1, Sox2 (PMID 19274763)
- Chordc1, Hmox1 (PMID 39152192)
- Cxcl1, Cxcl2 (PMID 22094458)

Cadmium sulfate results in decreased expression of:
- Mir128-1, Mir186, Mir1b, Mir218-1, Mir505, Mir872, Mirlet7f-1 (PMID 39152192)

Cadmium sulfate results in increased expression of:
- Dnaja1-ps, Mir29a, Mir29b-1, Mir31, Mir5108 (PMID 39152192)
- Ptgs2 (PMID 14687664)

Cadmium sulfate results in increased phosphorylation of protein:
- Atf2, Creb1, Jun (PMID 14687664)
- Mapk1, Mapk3 (PMID 20600713)

Cadmium sulfate results in increased expression of protein:
- Cxcl1, Cxcl2 (PMID 22094458)
- Hmox1, Ptgs2 (PMID 14687664)
- Nfe2l2 (PMID 39798863)

Cadmium sulfate results in decreased expression of protein:
- Gclc, Sod1 (PMID 39798863)
- Col3a1 (PMID 39152192)

Cadmium sulfate results in increased activity of protein:
- Casp3, Casp7 (PMID 14687664)

Cadmium sulfate results in increased expression of gene:
- Mt1 (PMID 2412205)

Cadmium sulfate results in increased cleavage of protein:
- Parp1 (PMID 14687664)

Cadmium sulfate results in increased secretion of protein:
- Tnf (PMID 20600713)

Interactions in context:
- cadmium sulfate affects the reaction [MTF1 affects the expression of ACSF2 mRNA] (PMID 16221973)
- cadmium sulfate affects the reaction [MTF1 affects the expression of AIDA mRNA] (PMID 16221973)
- cadmium sulfate affects the reaction [MTF1 affects the expression of ARMCX2 mRNA] (PMID 16221973)
- cadmium sulfate affects the reaction [MTF1 affects the expression of ARRDC3 mRNA] (PMID 16221973)
- 4-(4-fluorophenyl)-2-(4-hydroxyphenyl)-5-(4-pyridyl)imidazole inhibits the reaction [cadmium sulfate results in increased phosphorylation of ATF2 protein] (PMID 14687664)
- diphenyleneiodonium inhibits the reaction [cadmium sulfate results in increased phosphorylation of ATF2 protein] (PMID 14687664)
- 2-(4-morpholinyl)-8-phenyl-4H-1-benzopyran-4-one inhibits the reaction [cadmium sulfate results in increased activity of CASP3 protein] (PMID 14687664)
- 4-(4-fluorophenyl)-2-(4-hydroxyphenyl)-5-(4-pyridyl)imidazole inhibits the reaction [cadmium sulfate results in increased activity of CASP3 protein] (PMID 14687664)
- N-(2-cyclohexyloxy-4-nitrophenyl)methanesulfonamide inhibits the reaction [cadmium sulfate results in increased activity of CASP3 protein] (PMID 14687664)
- 2-(4-morpholinyl)-8-phenyl-4H-1-benzopyran-4-one inhibits the reaction [cadmium sulfate results in increased activity of CASP7 protein] (PMID 14687664)
- 4-(4-fluorophenyl)-2-(4-hydroxyphenyl)-5-(4-pyridyl)imidazole inhibits the reaction [cadmium sulfate results in increased activity of CASP7 protein] (PMID 14687664)
- N-(2-cyclohexyloxy-4-nitrophenyl)methanesulfonamide inhibits the reaction [cadmium sulfate results in increased activity of CASP7 protein] (PMID 14687664)
- cadmium sulfate affects the reaction [MTF1 affects the expression of CEP68 mRNA] (PMID 16221973)
- cadmium sulfate inhibits the reaction [[Ascorbic Acid co-treated with beta-glycerophosphoric acid co-treated with Dexamethasone] results in increased expression of CITED1 mRNA] (PMID 28189605)
- Acetylcysteine inhibits the reaction [cadmium sulfate results in decreased expression of COL3A1 mRNA] (PMID 39152192)
- cadmium sulfate affects the reaction [MTF1 affects the expression of COTL1 mRNA] (PMID 16221973)
- 4-(4-fluorophenyl)-2-(4-hydroxyphenyl)-5-(4-pyridyl)imidazole inhibits the reaction [cadmium sulfate results in increased phosphorylation of CREB1 protein] (PMID 14687664)
- cadmium sulfate affects the reaction [MTF1 affects the expression of CSRP1 mRNA] (PMID 16221973)
- MTF1 affects the reaction [cadmium sulfate results in increased expression of CSRP1 mRNA] (PMID 16221973)
- cadmium sulfate affects the reaction [MTF1 affects the expression of CTSE mRNA] (PMID 16221973)
- Asian ginseng inhibits the reaction [[cadmium sulfate results in increased abundance of Cadmium] which results in increased expression of CXCL2 mRNA] (PMID 36090678)
- [cadmium sulfate results in increased abundance of Cadmium] which results in increased expression of CXCL2 mRNA (PMID 36090678)
- Dexamethasone inhibits the reaction [[cadmium sulfate results in increased abundance of Cadmium] which results in increased expression of CXCL2 mRNA] (PMID 36090678)
- cadmium sulfate affects the reaction [MTF1 affects the expression of CYB561 mRNA] (PMID 16221973)
- cadmium sulfate affects the reaction [MTF1 affects the expression of CYP2B9 mRNA] (PMID 16221973)
- cadmium sulfate affects the reaction [MTF1 affects the expression of CYP39A1 mRNA] (PMID 16221973)
- cadmium sulfate affects the reaction [MTF1 affects the expression of DCK mRNA] (PMID 16221973)
- cadmium sulfate affects the reaction [MTF1 affects the expression of FAM181B mRNA] (PMID 16221973)
- cadmium sulfate affects the reaction [MTF1 affects the expression of FCGR1 mRNA] (PMID 16221973)
- cadmium sulfate affects the reaction [MTF1 affects the expression of FGL2 mRNA] (PMID 16221973)
- cadmium sulfate affects the reaction [MTF1 affects the expression of FMN2 mRNA] (PMID 16221973)
- Asian ginseng inhibits the reaction [[cadmium sulfate results in increased abundance of Cadmium] which results in increased expression of FOS mRNA] (PMID 36090678)
- [cadmium sulfate results in increased abundance of Cadmium] which results in increased expression of FOS mRNA (PMID 36090678)
- Dexamethasone inhibits the reaction [[cadmium sulfate results in increased abundance of Cadmium] which results in increased expression of FOS mRNA] (PMID 36090678)
- cadmium sulfate affects the reaction [MTF1 affects the expression of GADD45A mRNA] (PMID 16221973)
- 3-deazaadenosine promotes the reaction [cadmium sulfate results in decreased expression of GCLC protein] (PMID 39798863)
- entacapone inhibits the reaction [cadmium sulfate results in decreased expression of GCLC protein] (PMID 39798863)
- cadmium sulfate inhibits the reaction [[Ascorbic Acid co-treated with beta-glycerophosphoric acid co-treated with Dexamethasone] results in increased expression of GPC3 mRNA] (PMID 28189605)
- cadmium sulfate affects the reaction [MTF1 affects the expression of GSTO1 mRNA] (PMID 16221973)
- cadmium sulfate affects the reaction [MTF1 affects the expression of GZMA mRNA] (PMID 16221973)
- cadmium sulfate affects the reaction [MTF1 affects the expression of GZMB mRNA] (PMID 16221973)
- cadmium sulfate affects the reaction [MTF1 affects the expression of H2AZ2 mRNA] (PMID 16221973)
- cadmium sulfate inhibits the reaction [[Ascorbic Acid co-treated with beta-glycerophosphoric acid co-treated with Dexamethasone] results in increased expression of HAND2 mRNA] (PMID 28189605)
- cadmium sulfate affects the reaction [MTF1 affects the expression of HIP1R mRNA] (PMID 16221973)
- 2-(4-morpholinyl)-8-phenyl-4H-1-benzopyran-4-one inhibits the reaction [cadmium sulfate results in increased expression of HMOX1 protein] (PMID 14687664)
- 3-deazaadenosine promotes the reaction [cadmium sulfate results in increased expression of HMOX1 protein] (PMID 39798863)
- 4-(4-fluorophenyl)-2-(4-hydroxyphenyl)-5-(4-pyridyl)imidazole inhibits the reaction [cadmium sulfate results in increased expression of HMOX1 protein] (PMID 14687664)
- Acetylcysteine inhibits the reaction [cadmium sulfate results in increased expression of HMOX1 protein] (PMID 14687664)
- entacapone promotes the reaction [cadmium sulfate results in increased expression of HMOX1 protein] (PMID 39798863)
- cadmium sulfate affects the reaction [MTF1 affects the expression of ID3 mRNA] (PMID 16221973)
- cadmium sulfate affects the reaction [MTF1 affects the expression of IER3 mRNA] (PMID 16221973)
- cadmium sulfate affects the reaction [MTF1 affects the expression of IFT140 mRNA] (PMID 16221973)
- cadmium sulfate affects the reaction [MTF1 affects the expression of IL33 mRNA] (PMID 16221973)
- Asian ginseng inhibits the reaction [[cadmium sulfate results in increased abundance of Cadmium] which results in increased expression of IL6 mRNA] (PMID 36090678)
- [cadmium sulfate results in increased abundance of Cadmium] which results in increased expression of IL6 mRNA (PMID 36090678)
- Dexamethasone inhibits the reaction [[cadmium sulfate results in increased abundance of Cadmium] which results in increased expression of IL6 mRNA] (PMID 36090678)
- cadmium sulfate affects the reaction [MTF1 affects the expression of IL7 mRNA] (PMID 16221973)
- 2-(4-morpholinyl)-8-phenyl-4H-1-benzopyran-4-one inhibits the reaction [cadmium sulfate results in increased phosphorylation of JUN protein] (PMID 14687664)
- Asian ginseng inhibits the reaction [[cadmium sulfate results in increased abundance of Cadmium] which results in increased expression of JUN mRNA] (PMID 36090678)
- [cadmium sulfate results in increased abundance of Cadmium] which results in increased expression of JUN mRNA (PMID 36090678)
- Dexamethasone inhibits the reaction [[cadmium sulfate results in increased abundance of Cadmium] which results in increased expression of JUN mRNA] (PMID 36090678)
- diphenyleneiodonium inhibits the reaction [cadmium sulfate results in increased phosphorylation of JUN protein] (PMID 14687664)
- losoxantrone inhibits the reaction [cadmium sulfate results in increased phosphorylation of JUN protein] (PMID 14687664)
- cadmium sulfate affects the reaction [MTF1 affects the expression of LPL mRNA] (PMID 16221973)
- Asian ginseng inhibits the reaction [[cadmium sulfate results in increased abundance of Cadmium] which results in increased phosphorylation of MAP2K4 protein] (PMID 36090678)
- [cadmium sulfate results in increased abundance of Cadmium] which results in increased phosphorylation of MAP2K4 protein (PMID 36090678)
- Dexamethasone inhibits the reaction [[cadmium sulfate results in increased abundance of Cadmium] which results in increased phosphorylation of MAP2K4 protein] (PMID 36090678)
- Asian ginseng inhibits the reaction [[cadmium sulfate results in increased abundance of Cadmium] which results in increased phosphorylation of MAPK1 protein] (PMID 36090678)
- [cadmium sulfate results in increased abundance of Cadmium] which results in increased phosphorylation of MAPK1 protein (PMID 36090678)
- cadmium sulfate results in increased phosphorylation of and results in increased activity of MAPK1 protein (PMID 22094458)
- Asian ginseng inhibits the reaction [[cadmium sulfate results in increased abundance of Cadmium] which results in increased phosphorylation of MAPK3 protein] (PMID 36090678)
- [cadmium sulfate results in increased abundance of Cadmium] which results in increased phosphorylation of MAPK3 protein (PMID 36090678)
- cadmium sulfate results in increased phosphorylation of and results in increased activity of MAPK3 protein (PMID 22094458)
- Dexamethasone inhibits the reaction [[cadmium sulfate results in increased abundance of Cadmium] which results in increased phosphorylation of MAPK3 protein] (PMID 36090678)
- Acetylcysteine inhibits the reaction [cadmium sulfate results in increased phosphorylation of and results in increased activity of MAPK8 protein] (PMID 14687664)
- cadmium sulfate results in increased phosphorylation of and results in increased activity of MAPK8 protein (PMID 14687664)
- Acetylcysteine inhibits the reaction [cadmium sulfate results in increased phosphorylation of and results in increased activity of MAPK9 protein] (PMID 14687664)
- cadmium sulfate results in increased phosphorylation of and results in increased activity of MAPK9 protein (PMID 14687664)
- cadmium sulfate affects the reaction [MTF1 affects the expression of MCM2 mRNA] (PMID 16221973)
- cadmium sulfate affects the reaction [MTF1 affects the expression of MCM5 mRNA] (PMID 16221973)
- Acetylcysteine inhibits the reaction [cadmium sulfate results in increased expression of MIR29A protein] (PMID 39152192)
- Asian ginseng inhibits the reaction [[cadmium sulfate results in increased abundance of Cadmium] which results in increased expression of MMP2 mRNA] (PMID 36090678)
- [cadmium sulfate results in increased abundance of Cadmium] which results in increased expression of MMP2 mRNA (PMID 36090678)
- Dexamethasone inhibits the reaction [[cadmium sulfate results in increased abundance of Cadmium] which results in increased expression of MMP2 mRNA] (PMID 36090678)
- cadmium sulfate affects the reaction [MTF1 affects the expression of MPP7 mRNA] (PMID 16221973)
- cadmium sulfate inhibits the reaction [[Ascorbic Acid co-treated with beta-glycerophosphoric acid co-treated with Dexamethasone] results in increased expression of MSX2 mRNA] (PMID 28189605)
- cadmium sulfate affects the reaction [MTF1 affects the expression of MT1 mRNA] (PMID 16221973)
- cadmium sulfate affects the reaction [MTF1 affects the expression of MT2 mRNA] (PMID 16221973)
- cadmium sulfate affects the reaction [MTF1 affects the expression of MTF1 mRNA] (PMID 16221973)
- cadmium sulfate affects the reaction [MTF1 affects the expression of MYOM2 mRNA] (PMID 16221973)
- cadmium sulfate affects the reaction [MTF1 affects the expression of NCALD mRNA] (PMID 16221973)
- cadmium sulfate affects the reaction [MTF1 affects the expression of NCF4 mRNA] (PMID 16221973)
- cadmium sulfate affects the reaction [MTF1 affects the expression of NDRG1 mRNA] (PMID 16221973)
- cadmium sulfate affects the reaction [MTF1 affects the expression of PAQR7 mRNA] (PMID 16221973)
- cadmium sulfate affects the reaction [MTF1 affects the expression of PAXIP1 mRNA] (PMID 16221973)
- cadmium sulfate affects the reaction [MTF1 affects the expression of PDGFA mRNA] (PMID 16221973)
- cadmium sulfate affects the reaction [MTF1 affects the expression of PDXK mRNA] (PMID 16221973)
- cadmium sulfate affects the reaction [MTF1 affects the expression of PKM mRNA] (PMID 16221973)
- cadmium sulfate affects the reaction [MTF1 affects the expression of PLA2G4A mRNA] (PMID 16221973)
- cadmium sulfate affects the reaction [MTF1 affects the expression of PLK3 mRNA] (PMID 16221973)
- cadmium sulfate affects the reaction [MTF1 affects the expression of PLPP3 mRNA] (PMID 16221973)
- cadmium sulfate affects the reaction [MTF1 affects the expression of PPARG mRNA] (PMID 16221973)
- cadmium sulfate affects the reaction [MTF1 affects the expression of PRKAA2 mRNA] (PMID 16221973)
- cadmium sulfate affects the reaction [MTF1 affects the expression of PRSS23 mRNA] (PMID 16221973)
- cadmium sulfate affects the reaction [MTF1 affects the expression of RAB29 mRNA] (PMID 16221973)
- cadmium sulfate affects the reaction [MTF1 affects the expression of RAP2B mRNA] (PMID 16221973)
- cadmium sulfate affects the reaction [MTF1 affects the expression of RXRG mRNA] (PMID 16221973)
- cadmium sulfate affects the reaction [MTF1 affects the expression of SELENOW mRNA] (PMID 16221973)
- cadmium sulfate affects the reaction [MTF1 affects the expression of SERPINH1 mRNA] (PMID 16221973)
- cadmium sulfate affects the reaction [MTF1 affects the expression of SGPP2 mRNA] (PMID 16221973)
- cadmium sulfate affects the reaction [MTF1 affects the expression of SLC25A25 mRNA] (PMID 16221973)
- cadmium sulfate affects the reaction [MTF1 affects the expression of SLC39A10 mRNA] (PMID 16221973)
- cadmium sulfate affects the reaction [MTF1 affects the expression of SMAD7 mRNA] (PMID 16221973)
- cadmium sulfate affects the reaction [MTF1 affects the expression of SULT5A1 mRNA] (PMID 16221973)
- cadmium sulfate affects the reaction [MTF1 affects the expression of TIMP1 mRNA] (PMID 16221973)
- cadmium sulfate affects the reaction [MTF1 affects the expression of TMEM42 mRNA] (PMID 16221973)
- cadmium sulfate affects the reaction [MTF1 affects the expression of TTC4 mRNA] (PMID 16221973)
- cadmium sulfate affects the reaction [MTF1 affects the expression of UBC mRNA] (PMID 16221973)
- cadmium sulfate affects the reaction [MTF1 affects the expression of UBE3A mRNA] (PMID 16221973)
- cadmium sulfate affects the reaction [MTF1 affects the expression of UPP2 mRNA] (PMID 16221973)
- cadmium sulfate affects the reaction [MTF1 affects the expression of USP24 mRNA] (PMID 16221973)
- cadmium sulfate affects the reaction [MTF1 affects the expression of ZFP617 mRNA] (PMID 16221973)
- cadmium sulfate affects the reaction [MTF1 affects the expression of ZKSCAN6 mRNA] (PMID 16221973)
- MTF1 affects the reaction [cadmium sulfate results in increased expression of NDRG1 mRNA] (PMID 16221973)
- MTF1 results in decreased susceptibility to [Buthionine Sulfoximine co-treated with cadmium sulfate] (PMID 16221973)
- MTF1 results in decreased susceptibility to cadmium sulfate (PMID 16221973)
- 3-deazaadenosine promotes the reaction [cadmium sulfate results in increased expression of NFE2L2 protein] (PMID 39798863)
- entacapone inhibits the reaction [cadmium sulfate results in increased expression of NFE2L2 protein] (PMID 39798863)
- 2-(4-morpholinyl)-8-phenyl-4H-1-benzopyran-4-one inhibits the reaction [cadmium sulfate results in increased cleavage of PARP1 protein] (PMID 14687664)
- 4-(4-fluorophenyl)-2-(4-hydroxyphenyl)-5-(4-pyridyl)imidazole inhibits the reaction [cadmium sulfate results in increased cleavage of PARP1 protein] (PMID 14687664)
- Acetylcysteine inhibits the reaction [cadmium sulfate results in increased cleavage of PARP1 protein] (PMID 14687664)
- diphenyleneiodonium inhibits the reaction [cadmium sulfate results in increased cleavage of PARP1 protein] (PMID 14687664)
- PAX3 gene polymorphism results in increased susceptibility to cadmium sulfate (PMID 3902948)
- 2-(4-morpholinyl)-8-phenyl-4H-1-benzopyran-4-one inhibits the reaction [cadmium sulfate results in increased expression of PTGS2] (PMID 14687664)
- 4-(4-fluorophenyl)-2-(4-hydroxyphenyl)-5-(4-pyridyl)imidazole inhibits the reaction [cadmium sulfate results in increased expression of PTGS2 protein] (PMID 14687664)
- [4-(4-fluorophenyl)-2-(4-hydroxyphenyl)-5-(4-pyridyl)imidazole inhibits the reaction [cadmium sulfate results in increased expression of PTGS2 protein]] which results in decreased abundance of Dinoprostone (PMID 14687664)
- Acetylcysteine inhibits the reaction [cadmium sulfate results in increased expression of PTGS2] (PMID 14687664)
- diphenyleneiodonium inhibits the reaction [cadmium sulfate results in increased expression of PTGS2 protein] (PMID 14687664)
- cadmium sulfate inhibits the reaction [[Ascorbic Acid co-treated with beta-glycerophosphoric acid co-treated with Dexamethasone] results in increased expression of PTH1R mRNA] (PMID 28189605)
- 3-deazaadenosine promotes the reaction [cadmium sulfate results in decreased expression of SOD1 protein] (PMID 39798863)
- entacapone inhibits the reaction [cadmium sulfate results in decreased expression of SOD1 protein] (PMID 39798863)
- cadmium sulfate inhibits the reaction [[Ascorbic Acid co-treated with beta-glycerophosphoric acid co-treated with Dexamethasone] results in increased expression of WNT11 mRNA] (PMID 28189605)

Effects on cell and tissue processes:
- Asian ginseng inhibits the reaction [[cadmium sulfate results in increased abundance of Cadmium] which results in increased inflammatory response], in Lung (PMID 36090678)
- [cadmium sulfate results in increased abundance of Cadmium] which results in increased inflammatory response, in Lung (PMID 36090678)
- Dexamethasone inhibits the reaction [[cadmium sulfate results in increased abundance of Cadmium] which results in increased inflammatory response], in Lung (PMID 36090678)
- Acetylcysteine inhibits the reaction [cadmium sulfate results in increased lipid oxidation], in Pancreas, Islets of Langerhans, Cell Line, Tumor (PMID 39152192)
- cadmium sulfate results in increased lipid oxidation, in Pancreas, Islets of Langerhans, Cell Line, Tumor (PMID 39152192)
- Acetylcysteine inhibits the reaction [cadmium sulfate results in increased negative regulation of glutathione peroxidase activity], in Pancreas, Islets of Langerhans, Cell Line, Tumor (PMID 39152192)
- cadmium sulfate results in increased negative regulation of glutathione peroxidase activity, in Pancreas, Islets of Langerhans, Cell Line, Tumor (PMID 39152192)
- 3-deazaadenosine promotes the reaction [cadmium sulfate results in increased negative regulation of superoxide dismutase activity], in Pancreas, Islets of Langerhans, Cell Line, Tumor (PMID 39798863)
- Acetylcysteine inhibits the reaction [cadmium sulfate results in increased negative regulation of superoxide dismutase activity], in Pancreas, Islets of Langerhans, Cell Line, Tumor (PMID 39152192)
- cadmium sulfate results in increased negative regulation of superoxide dismutase activity, in Pancreas, Islets of Langerhans, Cell Line, Tumor (PMID 39152192, 39798863)
- entacapone inhibits the reaction [cadmium sulfate results in increased negative regulation of superoxide dismutase activity], in Pancreas, Islets of Langerhans, Cell Line, Tumor (PMID 39798863)
- 3-deazaadenosine promotes the reaction [cadmium sulfate results in increased positive regulation of apoptotic process], in Pancreas, Islets of Langerhans, Cell Line, Tumor (PMID 39798863)
- cadmium sulfate results in increased positive regulation of apoptotic process, in Pancreas, Islets of Langerhans, Cell Line, Tumor (PMID 39798863)
- entacapone inhibits the reaction [cadmium sulfate results in increased positive regulation of apoptotic process], in Pancreas, Islets of Langerhans, Cell Line, Tumor (PMID 39798863)
- 3-deazaadenosine inhibits the reaction [cadmium sulfate results in increased positive regulation of lipid catabolic process], in Pancreas, Islets of Langerhans, Cell Line, Tumor (PMID 39798863)
- cadmium sulfate results in increased positive regulation of lipid catabolic process, in Pancreas, Islets of Langerhans, Cell Line, Tumor (PMID 39798863)
- entacapone inhibits the reaction [cadmium sulfate results in increased positive regulation of lipid catabolic process], in Pancreas, Islets of Langerhans, Cell Line, Tumor (PMID 39798863)
- cadmium sulfate inhibits the reaction [[Ascorbic Acid co-treated with beta-glycerophosphoric acid co-treated with Dexamethasone] results in increased positive regulation of osteoblast differentiation], in Embryonic Stem Cells, Cell Line (PMID 28189605)
- Acetylcysteine inhibits the reaction [cadmium sulfate results in increased positive regulation of reactive oxygen species biosynthetic process], in Pancreas, Islets of Langerhans, Cell Line, Tumor (PMID 39152192)
- cadmium sulfate results in increased positive regulation of reactive oxygen species biosynthetic process, in Pancreas, Islets of Langerhans, Cell Line, Tumor (PMID 39152192)
